Automatic matches of the figure's words to Homo sapiens gene names (unchecked): CRP, PRKACA, ACE, LDHC, TSSK2, PRKAR1A, PRKAR2A

Caption: Activation of CREM signaling pathway in spermatozoa of idiopathic infertile patients post-antioxidant treatment.
Paper: Effect of Antioxidant Supplementation on the Sperm Proteome of Idiopathic Infertile Men. Ashok Agarwal, et al. Antioxidants (Basel). 2019 Oct;8(10):488. PMC6827009, F6
Pathway figure: Activation of CREM signaling pathway in spermatozoa of idiopathic infertile patients post-antioxidant treatment
